EC 3.8.1.5: haloalkane dehalogenase (BRENDA) (part 4 of 9)
Reaction: 1-Haloalkane + H2O = a primary alcohol + halide

Protein in Bradyrhizobium japonicum: strain USDA110 [Sato 2005]; studied in [Sato 2007, Westerbeek 2012]; dhaA (P59337) [Chovancova 2007, Chaloupkova 2011, Nagata 2015]; dhaA (P59337) (strain USDA110) [Jesenska 2009]; gene dbjA [Koudelakova 2011, Koudelakova 2013]
Reaction and mechanism in Bradyrhizobium japonicum: 1-haloalkane + H2O = a primary alcohol + halide (Asp103, Glu127 and His280 are involved in the catalytic reaction, and two H-bond donating residues, Asn38 and Trp104, are involved in stabilization of a halogen group of the substrate) [Chaloupkova 2011]
Natural substrates and products in Bradyrhizobium japonicum: 1-haloalkane + H2O -> a primary alcohol + halide [Sato 2007]; 1-haloalkane + H2O -> a primary alcohol + halide (subfamily HLD-II, substrates larger, beta-substituted) [Chovancova 2007]
Substrates and products in Bradyrhizobium japonicum: 1,2,3-trichloropropane + H2O -> ? [Sato 2005, Koudelakova 2011, Westerbeek 2012]; 1,2-dibromoethane + H2O -> 2-bromoethanol + bromide (1100% of the activity with 1-chlorobutane) [Sato 2005]; 1,2-dibromopropane + H2O -> ? + bromide [Sato 2005]; 1,3-dibromopropane + H2O -> 3-bromopropanol + bromide (420% of the activity with 1-chlorobutane) [Sato 2005]; 1-bromobutane + H2O -> n-butanol + bromide (180% of the activity with 1-chlorobutane) [Sato 2005]; 1-chlorobutane + H2O -> n-butanol + chloride [Sato 2005]; 1-chlorodecane + H2O -> n-decanol + chloride (52% of the activity with 1-chlorobutane) [Sato 2005]; 1-chlorohexane + H2O -> n-hexanol + chloride (210% of the activity with 1-chlorobutane) [Sato 2005]; 1-chloropentane + H2O -> n-pentanol + chloride (140% of the activity with 1-chlorobutane) [Sato 2005]; 3-chloro-2-methylpropene + H2O -> 2-methylpropene-3-ol + chloride (320% of the activity with 1-chlorobutane) [Sato 2005]; bromocyclohexane + H2O -> cyclohexanol + bromide (84% of the activity with 1-chlorobutane) [Sato 2005]; chlorocyclohexane + H2O -> cyclohexanol + chloride (30% of the activity with 1-chlorobutane) [Sato 2005]; DjA has a high catalytic activity for beta-methylated haloalkanes [Sato 2007]; 1,2-dichloropropane + H2O -> ? [Koudelakova 2011]; 1-chlorobutane + H2O -> 1-butanol + chloride [Koudelakova 2011]; 1-iodobutane + H2O -> 1-butanol + iodide [Koudelakova 2011]; 2-bromo-1-chloropropane + H2O -> ? (high activity) [Koudelakova 2011]; chlorocyclopentane + H2O -> cyclopentanol + chloride (high activity) [Koudelakova 2011]; substrate specificity, overview [Koudelakova 2011]; 1-iodohexane + H2O -> 1-hexanol + iodide [Chaloupkova 2011]; 2-bromobutane + H2O -> 2-butanol + bromide [Chaloupkova 2011]; 2-bromopentane + H2O -> 2-pentanol + bromide [Chaloupkova 2011]; ethyl 2-bromobutyrate + H2O -> ? [Chaloupkova 2011]; methyl 2-bromopropionate + H2O -> ? [Chaloupkova 2011]; the pH does not have any effect on enantiodiscriminination of DbjA, but a decrease in temperature results in significantly enhanced enantioselectivity [Chaloupkova 2011]; 1,3-dibromo-2-methylpropane + H2O -> 3-bromo-2-methylpropan-1-ol + bromide (desymmetrisation of a dihaloalkane is followed by kinetic resolution of the chiral haloalcohol that is produced in the first step, increase of the enantiomeric excess of the respective haloalcohol) [Westerbeek 2012]; meso-2,3-dibromobutane + H2O -> ? [Westerbeek 2012]; the enzyme catalyses the conversion of prochiral short-chain dihaloalkanes and a meso dihaloalkane, yielding enantioenriched haloalcohols, single enzyme tandem conversion of a prochiral or meso dihaloalkane to chiral haloalcohol and prochiral or meso diol, substrate specificity, overview [Westerbeek 2012]
Inhibitors (-) in Bradyrhizobium japonicum: 1,3-dibromopropane (substrate inhibition) [Sato 2005]; 3-chloro-2-methylpropene (substrate inhibition) [Sato 2005]
Ki in Bradyrhizobium japonicum: 5.12 mM for 3-chloro-2-methylpropene [Sato 2005]; 6.98 mM for 1,3-dibromopropane [Sato 2005]
KM in Bradyrhizobium japonicum: 0.04 mM for chlorocyclohexane [Sato 2005]; 0.05 mM for 1-Chlorohexane [Sato 2005]; 0.11 mM for bromocyclohexane [Sato 2005]; 0.22 mM for 1,3-dibromopropane [Sato 2005]; 0.28 mM for 1,2,3-trichloropropane [Sato 2005]; 0.47 mM for 3-chloro-2-methylpropene [Sato 2005]; 1.8 mM for 1,2-dibromopropane [Sato 2005]; 4 mM for 1-Chlorobutane [Sato 2005]; substrate specificity and kinetics, overview [Westerbeek 2012]
kcat in Bradyrhizobium japonicum: 0.24 s-1 for 1,2,3-trichloropropane [Sato 2005]; 0.25 s-1 for chlorocyclohexane [Sato 2005]; 0.59 s-1 for bromocyclohexane [Sato 2005]; 0.96 s-1 for 1,2-dibromopropane [Sato 2005]; 1.4 s-1 for 1-Chlorobutane [Sato 2005]; 1.4 s-1 for 1-Chlorohexane [Sato 2005]; 3.5 s-1 for 3-chloro-2-methylpropene [Sato 2005]; 3.6 s-1 for 1,3-dibromopropane [Sato 2005]
Function in Bradyrhizobium japonicum: evolution (comparison and classification of the substrate specificities of nine members of the HLD family, functional classification compared with one derived on the basis of the enzymes' evolutionary relationships, overview) [Koudelakova 2011]; evolution (the enzyme belongs to the alpha/beta-hydrolase superfamily, subgroup II of HLDs) [Nagata 2015]; evolution (the enzyme belongs to the alpha/beta-hydrolase superfamily) [Koudelakova 2013]
Variants in Bradyrhizobium japonicum: D103A (no activity with substrates 1,3-dibromopropane or 1-chlorobutane) [Sato 2005]; E127A (no activity with substrates 1,3-dibromopropane or 1-chlorobutane, purification of enzyme not possible because of very small amount of soluble enzyme protein) [Sato 2005]; H280A (no activity with substrates 1,3-dibromopropane or 1-chlorobutane) [Sato 2005]; H139A (site-directed mutagenesis) [Nagata 2015]; construction of deletion mutants DbjADELTA and DbjADELTA H139A [Nagata 2015]
Subunits in Bradyrhizobium japonicum: dimer (at pH 6.1-6.5, SDS-PAGE and gel filtration) [Chaloupkova 2011]; monomer (at pH 5.7-5.9, SDS-PAGE and gel filtration) [Chaloupkova 2011]; oligomerization of DbjA is strongly pH-dependent: monomer, dimer, tetramer and a high molecular weight cluster of the enzyme occur in solution at different pH conditions, overview [Chaloupkova 2011]; multimer (in solution above pH 9.6) [Chaloupkova 2011]; tetramer [Chaloupkova 2011]
pH optimum in Bradyrhizobium japonicum: 8.6 (assay at) [Koudelakova 2011]; 7.7-10.4 [Chaloupkova 2011]; 8.2 (assay at) [Westerbeek 2012]
pH range in Bradyrhizobium japonicum: 7-11 (DbjA activity decreases below pH 7.0 and above pH 10.4 with no activity detected below pH 5.0 and above pH 11.0) [Chaloupkova 2011]
Temperature optimum in Bradyrhizobium japonicum: 37 °C (assay at) [Koudelakova 2011]; 50 °C [Chaloupkova 2011]; 30 °C (assay at) [Westerbeek 2012]
Temperature range in Bradyrhizobium japonicum: 35-50 °C (highest activity) [Chaloupkova 2011]
pI in Bradyrhizobium japonicum: 5.89 (sequence calculation) [Chaloupkova 2011]
pH stability in Bradyrhizobium japonicum: 6.5 (different oligomeric states of DbjA possess different thermal stabilities. The enzyme is most stable at 49.1°C and pH 6.5 as a dimer) [Chaloupkova 2011]
Thermal stability in Bradyrhizobium japonicum: different oligomeric states of DbjA possess different thermal stabilities. The enzyme is most stable at 49.1°C and pH 6.5 as a dimer [Chaloupkova 2011]
Organic solvents in Bradyrhizobium japonicum: DMSO (the enzyme retains activity, stimulates) [Koudelakova 2013]; Ethylene glycol (the enzyme retains activity, stimulates) [Koudelakova 2013]; analysis of organic solvent stability of the enzyme, positive effects of co-solvents in enzyme assays, overview. Ethyene glycol and 1,4-dioxane have a positive effect on enantioselectivity of the enzyme [Koudelakova 2013]; tetrahydrofuran (causes high inactivation rate) [Koudelakova 2013]
Crystal structure in Bradyrhizobium japonicum: the crystal diffracts to 1.75 A resolution [Sato 2007]; crystal structure determination and analysis, PDB IDs 3A2M and 3AFI for te wild-type, and PDB ID 3A2L for the mutant [Nagata 2015]
Cloning in Bradyrhizobium japonicum: the plasmid pYBJA2 is used for expression of the protein in Escherichia coli BL21 cells, the DbjA construct codes for residues 1-310 of DbjA with its C-terminus fused to a His6-tag [Sato 2007]; mutant enzyme H280F is expressed in Escherichia coli BL21 cells [Jesenska 2009]; gene dbjA, phylogenetic analysis [Koudelakova 2011]; recombinant expression as N-terminally His-tagged enzyme in Escherichia coli TOP10 [Westerbeek 2012]; phylogenetic analysis and tree [Nagata 2015]
Purification in Bradyrhizobium japonicum: recombinant His-tagged protein [Sato 2005]; using a Ni Chelating Sepharose Fast Flow column [Sato 2007]; Ni-NTA column chromatography [Jesenska 2009]; recombinant N-terminally His-tagged enzyme from Escherichia coli TOP10 by nickel affinity chromatography [Westerbeek 2012]
Application in Bradyrhizobium japonicum: environmental protection (haloalkane dehalogenases are key enzymes for the degradation of halogenated aliphatic pollutants) [Sato 2007]; synthesis (unique catalytic activity and structural stability of DbjA in a broad pH range, combined with high enantioselectivity with particular substrates, make this enzyme a very versatile biocatalyst) [Chaloupkova 2011]; synthesis (haloalkane dehalogenases can be used for the production of highly enantioenriched haloalcohols) [Westerbeek 2012]; synthesis (the enzyme might be useful for biocatalytic syntheses in industrial processes) [Koudelakova 2013]
Names used in Bradyrhizobium japonicum: dmlA [Sato 2005]; DbjA [Sato 2007, Jesenska 2009, Koudelakova 2011, Chaloupkova 2011, Westerbeek 2012, Nagata 2015, Koudelakova 2013]; haloalkane dehalogenase [Sato 2007, Chovancova 2007]; DbjA (phylogenetic analysis, subfamily HLD-II) [Chovancova 2007]; HLD [Koudelakova 2011, Nagata 2015, Koudelakova 2013]

Protein in Sphingobium indicum: A8CFB7 (Sphingobium francense Sp+; Sphingobium indicum B90A; A8CFB7: Sphingobium japonicum UT26) [Sharma 2006]; A8CFB7 [Monincova 2007, Ito 2007, Chovancova 2007]; A8CFB7 (formerly, Sphingomonas paucimobilis) [Negri 2007]; studied in [Raina 2008, Biedermannova 2012, Okai 2013]; gene linB [Koudelakova 2011, Bala 2012]; linB (P51698) (linB (P51698): gene linB) [Nagata 2015]; linB (D4Z2G1) [Gross 2016]
Reaction and mechanism in Sphingobium indicum: 1-haloalkane + H2O = a primary alcohol + halide (reaction mechanism, overview. The bromide release is the rate-limiting step of the catalytic cycle, overview) [Biedermannova 2012]
Natural substrates and products in Sphingobium indicum: beta-hexachlorocyclohexane + H2O -> pentachlorocyclohexanol + chloride [Sharma 2006]; delta-hexachlorocyclohexane + H2O -> pentachlorocyclohexanol + chloride [Sharma 2006]; 1,3,4,6-tetrachloro-1,4-cyclohexadiene + H2O -> 2,4,5-trichloro-2,5-cyclohexadiene-1-ol + chloride [Monincova 2007]; beta-hexachlorocyclohexane + H2O -> 2,3,4,5,6-pentachlorocyclohexanol + chloride [Ito 2007]; 1-haloalkane + H2O -> a primary alcohol + halide (subfamily HLD-II, substrates larger, beta-substituted) [Chovancova 2007]
Substrates and products in Sphingobium indicum: 2,3,4,5,6-pentachlorohexanol + H2O -> tetrachlorocyclohexanediol + chloride [Sharma 2006]; beta-hexachlorocyclohexane + H2O -> 2,3,4,5,6-pentachlorocyclohexanol + chloride [Sharma 2006, Raina 2008, Okai 2013]; beta-hexachlorocyclohexane + H2O -> 2,3,4,5,6-pentachlorocyclohexanol + chloride (no further degradation of product) [Sharma 2006]; gamma-hexachlorocyclohexane + H2O -> 2,3,4,5,6-pentachlorocyclohexanol + chloride [Sharma 2006]; gamma-hexachlorocyclohexane + H2O -> 2,3,4,5,6-pentachlorocyclohexanol + chloride (product: no further degradation of product) [Sharma 2006]; pentachlorocyclohexanol + H2O -> tetrachlorocyclohexanediol + chloride [Sharma 2006]; 1,2,3-trichloropropane + H2O -> 2,3-dichloropropan-1-ol + chloride [Monincova 2007]; 1,2-dibromoethane + H2O -> bromoethanol + bromide [Negri 2007]; 1,2-dichloroethane + H2O -> ? [Negri 2007]; 3-chloro-2-(chloromethyl)-1-propene + H2O -> ? [Negri 2007]; gamma-hexachlorocyclohexane + H2O -> ? [Negri 2007, Bala 2012]; (1S,3S)-2,3,4,5,6-pentachlorocyclohexanol + H2O -> cis-2,3,5,6-tetrachlorocyclohexane-1,4-diol + chloride [Raina 2008]; 3,4,5,6-tetrachloro-2-cyclohexene-1-ol + H2O -> 2,5,6-trichloro-2-cyclohexene-1,4-diol + chloride [Raina 2008]; alpha-hexachlorocyclohexane + H2O -> beta-pentachlorocyclohexene + chloride [Raina 2008]; delta-hexachlorocyclohexane + H2O -> (1S,3S)-2,3,4,5,6-pentachlorocyclohexanol + chloride [Raina 2008]; delta-pentachlorocyclohexene + H2O -> 3,4,5,6-tetrachloro-2-cyclohexene-1-ol + chloride [Raina 2008]; gamma-pentachlorocyclohexene + H2O -> 3,4,5,6-tetrachloro-2-cyclohexene-1-ol + 2,5,6-trichloro-2-cyclohexene-1,4-diol + chloride [Raina 2008]; gamma-hexachlorocyclohexane is not a substrate for LinB [Raina 2008]; 1-chlorobutane + H2O -> 1-butanol + chloride [Koudelakova 2011]; 1-iodobutane + H2O -> 1-butanol + iodide [Koudelakova 2011]; substrate specificity, overview [Koudelakova 2011]; 1,1,2,3,4,5,6-heptachlorocyclohexane + H2O -> 2,3,4,4,5,6-hexachlorocyclohexanol + chloride [Bala 2012]; beta-hexachlorocyclohexane + H2O -> ? [Bala 2012]; epsilon-hexachlorocyclohexane + H2O -> pentachlorocyclohexanol + tetrachlorocyclohexane-1,4-diol + chloride (reaction modeling, overview) [Bala 2012]; various metabolites are formed from minor components of technical hexachlorocyclohexane mixtures, GC-MS analysis, overview [Bala 2012]; 1-haloalkane + H2O -> a primary alcohol + halide [Biedermannova 2012]; 2,3,4,5,6-pentachlorocyclohexanol + H2O -> 2,3,5,6-tetrachlorocyclohexane-1,4-diol + chloride [Okai 2013]
Substrates and products in Sphingobium indicum: rac-1,3-dibromobutane + H2O -> (S)-butane-1,3-diol + bromide (hydrolytic dehalogenation of rac-1,3-dibromobutane proceeds in a sequential fashion: initial formation of intermediate haloalcohols followed by a second hydrolytic step to produce the final diol. Intermediate haloalcohols formed with moderate to good enantiomeric excess ((S)-4-bromobutan-2-ol: up to 87%). (S)-butane-1,3-diol is formed at a maximum enantiomeric excess of 35% before full hydrolysis furnished the racemic diol product) [Gross 2016]
Inhibitors (-) in Sphingobium indicum: 1,2-Dichloroethane (competitive inhibitor) [Negri 2007]
KM in Sphingobium indicum: 0.073 mM for 1,2,3-trichloropropane [Monincova 2007]; steady-state and transient kinetics, kinetics of bromide ion binding, overview. Two distinct binding phases that suggest a two-step mechanism of bromide ion binding [Biedermannova 2012]
kcat in Sphingobium indicum: 0.005 s-1 for 1,2,3-trichloropropane [Monincova 2007]
kcat/KM in Sphingobium indicum: 0.0036 mM-1 s-1 for 2,3,4,5,6-pentachlorocyclohexanol (pH 7.5, 30°C, recombinant wild-type enzyme) [Okai 2013]; 0.0271 mM-1 s-1 for beta-hexachlorocyclohexane (pH 7.5, 30°C, recombinant wild-type enzyme) [Okai 2013]
Specific activity in Sphingobium indicum: specific constant of LinB, mutant A247H, step HCH to PCHL, 0.0271 mM-1 s-1 [Ito 2007]; specific constant of LinB, mutant A247H, step PCHL to TCDL, not determined [Ito 2007]; specific constant of LinB, mutant I134V, step HCH to PCHL, 0.0969 mM-1 s-1 [Ito 2007]; specific constant of LinB, mutant I134V, step PCHL to TCDL, 0.0099 mM-1 s-1 [Ito 2007]; specific constant of LinB, mutant I134V/A247H, step HCH to PCHL, 0.0243 mM-1 s-1 [Ito 2007]; specific constant of LinB, mutant I134V/A247H, step PCHL to TCDL, 0.0183 mM-1 s-1 [Ito 2007]; specific constant of LinB, wild-type, step HCH to PCHL, 0.0271 mM-1 s-1 [Ito 2007]; specific constant of LinB, wild-type, step PCHL to TCDL, 0.0036 mM-1 s-1 [Ito 2007]; 0.00072 µmol/min/mg (1,2-dichloroethane) [Negri 2007]; 0.004 µmol/min/mg (purified recombinant His6-tagged LinB, substrate gamma-hexachlorocyclohexane, pH 8.3, 22°C) [Bala 2012]
Function in Sphingobium indicum: evolution (comparison and classification of the substrate specificities of nine members of the HLD family, functional classification compared with one derived on the basis of the enzymes' evolutionary relationships, overview) [Koudelakova 2011]; malfunction (the single mutation in a tunnel to the active site changes the mechanism and kinetics of product release in LinB. Interactions of the bromide ion with the tryptophan increase free energy barrier for its passage, causing the reaction mechanism change) [Biedermannova 2012]; evolution (the enzyme belongs to the alpha/beta-hydrolase superfamily, subgroup II of HLDs) [Nagata 2015]; the enzyme shows higher activity toward beta-HCH than LinBUT from Sphingobium japonicum strain UT26 [Nagata 2015]; physiological function (the enzyme is involved in gamma-HCH degradation) [Nagata 2015]; evolution (the enzymes LinBUT and LinBMI, i.e. LinB from Sphingobium japonicum UT26 and Sphingobium sp. MI1205, respectively, catalyze the hydrolytic dechlorination of beta-hexachlorocyclohexane, mutational analysis and sequence comparisons, overview) [Okai 2013]
Variants in Sphingobium indicum: A247H (mutant, constructed for quantitative evaluation of the differences between LinB of Sphingobium japonicum and LinB of Sphingobium sp.) [Ito 2007]; I134A (mutant, constructed for quantitative evaluation of the differences between LinB of Sphingobium japonicum and LinB of Sphingobium sp.) [Ito 2007]; I134V/A247H (mutant, constructed for quantitative evaluation of the differences between LinB of Sphingobium japonicum and LinB of Sphingobium sp.) [Ito 2007]; L177W (naturally occuring mutation, the single mutation in a tunnel to the active site changes the mechanism and kinetics of product release in LinB. Interactions of the bromide ion with the tryptophan increase free energy barrier for its passage, causing the reaction mechanism change) [Biedermannova 2012]; construction of LinBUT variants, 4H7D/4H7E/4H7F/4H7H/4H7I/4H7J/4H7K are intermediates between LinBUT and LinBMI [Nagata 2015]
Subunits in Sphingobium indicum: structural modeling using crystal structure, PDB code 1MJ5, overview [Biedermannova 2012]
Molecular weight in Sphingobium indicum: 58000 Da (GST fusion protein, determined by SDS-PAGE) [Sharma 2006]
pH optimum in Sphingobium indicum: 8 (activity assay) [Sharma 2006]; 8.75 (enzymaic conversion of 1,2,3-trichloropropane by LinB) [Monincova 2007]; 7.5 (enzymatic assay) [Ito 2007]; 8.6 (assay at) [Koudelakova 2011]; 8.3 (assay at) [Bala 2012]
Temperature optimum in Sphingobium indicum: 37 °C (activity assay) [Sharma 2006]; 20 °C (enzymaic conversion of 1,2,3-trichloropropane by LinB) [Monincova 2007]; 30 °C (enzymatic assay) [Ito 2007]; 37 °C (assay at) [Koudelakova 2011]; 22 °C (assay at) [Bala 2012]
Crystal structure in Sphingobium indicum: the structure of LinB is solved at a resolution of 1.6 A [Monincova 2007]; crystal structure determination and analysis, PDB ID 1CV2/2BFN [Nagata 2015]
Cloning in Sphingobium indicum: into pGEX-5X-3 for expression in Escherichia coli BL21 cells [Sharma 2006]; using the plasmids pKS13, pUC18, pUC19 and pAQN, the plasmid pAQN is used for epression of the protein in Escherichia coli BL21 cells [Ito 2007]; gene linB, phylogenetic analysis [Koudelakova 2011]; gene linB, expression of His6-tagged LinB in Escherichia coli strain BL21 AI [Bala 2012]; phylogenetic analysis and tree [Nagata 2015]; gene linB, DNA and amino acid sequence determination and analysis, genotyping and sequence comparisons [Okai 2013]
Purification in Sphingobium indicum: using a glutathione S-transferase (GST)-glutathione affinity column chromatography kit, to remove the GST tag the protein is incubated with factor Xa [Sharma 2006]; using TALON metal affinity resin [Ito 2007]; recombinant His6-tagged LinB from Escherichia coli strain BL21 AI by nickel affinity chromatography [Bala 2012]
Application in Sphingobium indicum: environmental protection (LinB catalyses the conversion of a broad range of halogenated alkanes to their corresponding alcohols which makes it of particular interest for biomediation purposes) [Negri 2007]
Names used in Sphingobium indicum: haloalkane dehalogenase [Sharma 2006, Monincova 2007, Ito 2007, Negri 2007, Chovancova 2007]; LinB [Sharma 2006, Monincova 2007, Ito 2007, Negri 2007, Raina 2008, Koudelakova 2011, Bala 2012, Biedermannova 2012, Okai 2013]; LinB (phylogenetic analysis, subfamily HLD-II) [Chovancova 2007]; HLD [Koudelakova 2011, Nagata 2015]; LinBMI [Nagata 2015]; LinBUT [Nagata 2015, Okai 2013]; haloalkane dehalogenase LinB [Gross 2016]

Protein in Mycolicibacterium rhodesiae: G4I2J6, G4I5P8 (G4I2J6: derived from a vinylchloride contaminated site, using vinylchloride as the sole carbon and energy source for enrichment and isolation, gene dmrA; G4I5P8: derived from a vinylchloride contaminated site, using vinylchloride as the sole carbon and energy source for enrichment and isolation, gene dmrB) [Fung 2015a]; G4I2J6, G4I5P8 [Fung 2015b]
Natural substrates and products in Mycolicibacterium rhodesiae: 1-haloalkane + H2O -> a primary alcohol + halide [Fung 2015a]
Substrates and products in Mycolicibacterium rhodesiae: 1,2-dibromoethane + H2O -> 2-bromoethanol + bromide [Fung 2015a, Fung 2015b]; 1,2-dibromoethane + H2O -> 2-bromoethanol + bromide (high activity) [Fung 2015a]; 1,2-dichloroethane + H2O -> 2-chloroethanol + chloride (low activity) [Fung 2015a, Fung 2015b]; 1,6-dibromohexane + H2O -> 6-bromohexanol + bromide [Fung 2015a, Fung 2015b]; 1-bromobutane + H2O -> 1-butanol + bromide (best substrate) [Fung 2015a]; 1-bromohexane + H2O -> 1-hexanol + bromide [Fung 2015a, Fung 2015b]; 1-bromohexane + H2O -> 1-hexanol + bromide (best substrate) [Fung 2015a]; 1-bromopentane + H2O -> 1-pentanol + bromide [Fung 2015a, Fung 2015b]; 1-bromopentane + H2O -> 1-pentanol + bromide (low activity) [Fung 2015a]; 1-bromopropane + H2O -> 1-propanol + bromide [Fung 2015a, Fung 2015b]; 1-iodobutane + H2O -> 1-butanol + iodide [Fung 2015a, Fung 2015b]; 1-iodopropane + H2O -> 1-propanol + iodide [Fung 2015a, Fung 2015b]; 4-bromobutyronitrile + H2O -> 4-hydroxybutyronitrile + bromide (low activity) [Fung 2015a]; 4-bromobutyronitrile + H2O -> 4-hydroxybutyronitrile + bromide (high activity) [Fung 2015a]; bromocyclohexane + H2O -> cyclohexanol + bromide (low activity) [Fung 2015a, Fung 2015b]; no or poor activity with 1,1,2-trichloroethane and chloroform [Fung 2015a]; no or poor activity with chloroform [Fung 2015a]; 1,2-dibromoethane + H2O -> 2-bromoethanol + bromide (about 45% of the specific activity compared to 1-bromohexane, enzyme form DmrB) [Fung 2015b]; 1,2-dibromoethane + H2O -> 2-bromoethanol + bromide (about 90% of the specific activity compared to 1-bromobutane, enzyme form DmrA) [Fung 2015b]; 1,2-dibromoethane + H2O -> 2-bromoethanol + bromide (strong dehalogenase activity) [Fung 2015b]; 1,2-dibromohexane + H2O -> 2-bromohexanol + bromide [Fung 2015b]; 1,6-dibromohexane + H2O -> 6-bromohexanol + bromide (about 25% of the specific activity compared to 1-bromobutane, enzyme form DmrA) [Fung 2015b]; 1,6-dibromohexane + H2O -> 6-bromohexanol + bromide (about 45% of the specific activity compared to 1-bromohexane, enzyme form DmrB) [Fung 2015b]; 1-bromobutane + H2O -> 1-butanol + bromide [Fung 2015b]; 1-bromobutane + H2O -> 1-butanol + bromide (strong dehalogenase activity) [Fung 2015b]; 1-bromohexane + H2O -> 1-hexanol + bromide (about 35% of the specific activity compared to 1-bromobutane, enzyme form DmrA) [Fung 2015b]; 1-bromohexane + H2O -> 1-hexanol + bromide (clearly preferred substrate) [Fung 2015b]; 1-bromohexane + H2O -> 1-hexanol + bromide (enzyme form DmrB) [Fung 2015b]
Substrates and products in Mycolicibacterium rhodesiae: 1-bromopentane + H2O -> 1-pentanol + bromide (about 15% of the specific activity compared to 1-bromohexane, enzyme form DmrB) [Fung 2015b]; 1-bromopentane + H2O -> 1-pentanol + bromide (about 85% of the specific activity compared to 1-bromobutane, enzyme form DmrA) [Fung 2015b]; 1-bromopentane + H2O -> 1-pentanol + bromide (strong dehalogenase activity) [Fung 2015b]; 1-bromopropane + H2O -> 1-propanol + bromide (about 60% of the specific activity compared to 1-bromobutane, enzyme form DmrA) [Fung 2015b]; 1-iodobutane + H2O -> 1-butanol + iodide (about 50% of the specific activity compared to 1-bromobutane, enzyme form DmrA) [Fung 2015b]; 1-iodopropane + H2O -> 1-propanol + iodide (about 50% of the specific activity compared to 1-bromobutane, enzyme form DmrA) [Fung 2015b]; 4-bromobutyronitrile + H2O -> 4-hydroxybutyronitrile + bromide [Fung 2015b]; 4-bromobutyronitrile + H2O -> 4-hydroxybutyronitrile + bromide (strong dehalogenase activity) [Fung 2015b]; 4-bromobutyronitrile + H2O -> ? + bromide (about 20% of the specific activity compared to 1-bromohexane, enzyme form DmrB) [Fung 2015b]; 4-bromobutyronitrile + H2O -> ? + bromide (about 85% of the specific activity compared to 1-bromobutane, enzyme form DmrA) [Fung 2015b]; active against C2-C6 haloalkanes, with a preference for brominated linear substrates [Fung 2015b]; active against C2-C6 haloalkanes, with a preference for brominated linear substrates, enzyme form DmrA [Fung 2015b]; enzyme DmrA is active against mono- and dihalogenated alkanes up to six carbons in length and favours brominated species over iodinated or chlorinated ones and linear substrates over cyclic ones [Fung 2015b]; no activity with chloroform [Fung 2015b]; no activity with chloroform and 1,1,2-trichloroethane [Fung 2015b]
KM in Mycolicibacterium rhodesiae: Michaelis-Menten kinetics [Fung 2015a]; 1.9 mM for 4-bromobutyronitrile (pH 8.0, 25°C, recombinant enzyme) [Fung 2015a]; 1.9 mM for 4-bromobutyronitrile (at pH 8.0 and 25°C) [Fung 2015b]
kcat in Mycolicibacterium rhodesiae: 3.1 s-1 for 4-bromobutyronitrile (pH 8.0, 25°C, recombinant enzyme) [Fung 2015a]; 3.1 s-1 for 4-bromobutyronitrile (at pH 8.0 and 25°C) [Fung 2015b]
Function in Mycolicibacterium rhodesiae: evolution (the enzyme is a member of the alpha/beta hydrolase superfamily, which also includes epoxide hydrolases and carboxylesterases. Comparison of active site cavities and access tunnels of HLDs of type I and type II HLDs) [Fung 2015a]; evolution (the enzyme is a member of the alpha/beta hydrolase superfamily, which also includes epoxide hydrolases and carboxylesterases. Comparison of active site cavities and access tunnels of HLDs of type I and type II HLDs. The major structural difference between DmrA (HLD subfamily I) and the well-studied enzymes of HLD subfamily II is the different arrangement of helices in the cap domain) [Fung 2015a]; physiological function (haloalkane dehalogenases enable the first step in bacterial growth on haloalkanes as carbon and energy sources) [Fung 2015a]
Expression in Mycolicibacterium rhodesiae: up-regulated (haloalkane-mediated upregulation of dmrA is high by 23 to 33fold, the enzyme is also upregulated but to a lesser extent in response to starvation) [Fung 2015a]; up-regulated (haloalkane-mediated upregulation of dmrB is modest by 6 to 13fold, the enzyme is also upregulated but to a lesser extent in response to starvation) [Fung 2015a]; up-regulated (DmrA shows significantly higher levels of upregulation in response to haloalkanes than DmrB) [Fung 2015b]
Source tissue in Mycolicibacterium rhodesiae: proteomic analysis of strain JS60 [Fung 2015a]
Subunits in Mycolicibacterium rhodesiae: monomer (1 * 35000, multi-angle laser-light scattering analysis, NMR spectroscopy) [Fung 2015a]; the protein contains 28% helical and 21% beta-strand content [Fung 2015a]; the protein contains 31% helical and 19% beta-strand content [Fung 2015a]; tetramer (4 * 35000, multi-angle laser-light scattering analysis, NMR spectroscopy) [Fung 2015a]; homotetramer (4 * 37100, multi-angle laser-light scattering analysis) [Fung 2015b]; monomer (1 * 35500, multi-angle laser-light scattering analysis) [Fung 2015b]; monomer (DmrA) [Fung 2015b]; tetramer (DmrB) [Fung 2015b]
Molecular weight in Mycolicibacterium rhodesiae: 35000 Da (NMR spectroscopy and gel filtration) [Fung 2015a]; 35000 Da (4 * 35000, multi-angle laser-light scattering analysis, NMR spectroscopy) [Fung 2015a]; 150000 Da (NMR spectroscopy and gel filtration) [Fung 2015a]; 35000 Da (gel filtration) [Fung 2015b]; 150000 Da (gel filtration) [Fung 2015b]
pH optimum in Mycolicibacterium rhodesiae: 8 (assay at) [Fung 2015a]; 8 (with 1-bromohexane) [Fung 2015a]; 8 [Fung 2015b]; 8 (substrate: 1-bromohexane) [Fung 2015b]; 8.5 [Fung 2015b]; 8.5 (substrate: 1-bromobutane) [Fung 2015b]
Temperature optimum in Mycolicibacterium rhodesiae: 25 °C (assay at) [Fung 2015a]; 38 °C (with 1-bromohexane) [Fung 2015a]; 38 °C [Fung 2015b]; 38 °C (substrate: 1-bromobutane) [Fung 2015b]; 38 °C (substrate: 1-bromohexane) [Fung 2015b]
Crystal structure in Mycolicibacterium rhodesiae: X-ray diffraction structure determination and analysis, hanging drop vapour diffusion method, mixing of equal volumes of 18 mg/ml protein solution and well solution containing 0.1 M Bis-Tris propane, pH 6.5, 0.2 M KSCN, 16% w/v PEG 3350, to 0.004 ml drops, equilibration against 1 ml reservori solution, microseeding, crystals of selenomethionyl-labeled DmrA diffract to 1.7 A resolution, PDB ID 4MJE [Fung 2015a]; X-ray diffraction structure determination, hanging drop vapour diffusion method, mixing of equal volumes of protein solution and well solution, best diffracting crystals for DmrB are generated using a stock protein concentration of 5 mg/ml against 0.1 M MES, pH 6.5, 30% PEG 1500, crystals of DmrB diffract only to a resolution of 8 A [Fung 2015a]; hanging-drop vapour diffusion method, crystal structure of selenomethionyl-DmrA is determined to 1.7 A resolution [Fung 2015b]; selenomethionyl-labelled enzyme DmrA, hanging drop vapor diffusion method, using 0.1 M bis-Tris propane, pH 6.5, 0.2 M KSCN, 16% (w/v) PEG 3350 [Fung 2015b]
Cloning in Mycolicibacterium rhodesiae: gene dmrA, sequence comparisons and phylogenetic analysis, overexpression of C-terminally His6-tagged enzyme in Escherichia coli strain BL21 (DE3) [Fung 2015a]; gene dmrB, sequence comparisons and phylogenetic analysis, overexpression of C-terminally His6-tagged enzyme in Escherichia coli strain BL21 (DE3) [Fung 2015a]; expressed in Escherichia coli BL21(DE3) cells [Fung 2015b]
Purification in Mycolicibacterium rhodesiae: recombinant C-terminally His6-tagged enzyme from Escherichia coli by nickel affinity chromatography and gel filtration [Fung 2015a]; recombinant C-terminally His6-tagged enzyme from Escherichia coli by nickel affinity chromatography, anion exchange chromatography and gel filtration [Fung 2015a]; Ni-NTA agarose column chromatography and Superdex 75 gel filtration [Fung 2015b]; Ni-NTA agarose column chromatography, UNO Q6 anion exchange column chromatography and Superdex 75 gel filtration [Fung 2015b]
Application in Mycolicibacterium rhodesiae: environmental protection (HLD-containing bacteria are interesting as a cleanup technology for toxic haloalkane wastes produced from industries such as plastics and pesticides manufacture) [Fung 2015a]; synthesis (the enzymes are of interest for biocatalysis, due to their ability to create enantiomerically pure alcohols) [Fung 2015a]
Names used in Mycolicibacterium rhodesiae: DmrA [Fung 2015a, Fung 2015b]; DmrB [Fung 2015a, Fung 2015b]; HLD [Fung 2015a, Fung 2015b]

References:
[Sato 2005] Sato, Y.; Monincova, M.; Chaloupkova, R.; Prokop, Z.; Ohtsubo, Y.; Minamisawa, K.; Tsuda, M.; Damborsky, J.; Nagata, Y. Two rhizobial strains, Mesorhizobium loti MAFF303099 and Bradyrhizobium japonicum USDA110, encode haloalkane dehalogenases with novel structures and substrate specificities (2005), Appl. Environ. Microbiol., 71, 4372-4379.
[Sharma 2006] Sharma, P.; Raina, V.; Kumari, R.; Malhotra, S.; Dogra, C.; Kumari, H.; Kohler, H.P.; Buser, H.R.; Holliger, C.; Lal, R. Haloalkane dehalogenase LinB is responsible for beta- and delta-hexachlorocyclohexane transformation in Sphingobium indicum B90A (2006), Appl. Environ. Microbiol., 72, 5720-5727.
[Sato 2007] Sato, Y.; Natsume, R.; Tsuda, M.; Damborsky, J.; Nagata, Y.; Senda, T. Crystallization and preliminary crystallographic analysis of a haloalkane dehalogenase, DbjA, from Bradyrhizobium japonicum USDA110 (2007), Acta Crystallogr. Sect. F, 63, 294-296.
[Monincova 2007] Monincova, M.; Prokop, Z.; Vevodova, J.; Nagata, Y.; Damborsky, J. Weak activity of haloalkane dehalogenase LinB with 1,2,3-trichloropropane revealed by X-Ray crystallography and microcalorimetry (2007), Appl. Environ. Microbiol., 73, 2005-2008.
[Ito 2007] Ito, M.; Prokop, Z.; Klvana, M.; Otsubo, Y.; Tsuda, M.; Damborsky, J.; Nagata, Y. Degradation of beta-hexachlorocyclohexane by haloalkane dehalogenase LinB from gamma-hexachlorocyclohexane-utilizing bacterium Sphingobium sp. MI1205 (2007), Arch. Microbiol., 188, 313-325.
[Negri 2007] Negri, A.; Marco, E.; Damborsky, J.; Gago, F. Stepwise dissection and visualization of the catalytic mechanism of haloalkane dehalogenase LinB using molecular dynamics simulations and computer graphics (2007), J. Mol. Graph. Model., 26, 643-651.
[Chovancova 2007] Chovancova, E.; Kosinski, J.; Bujnicki, J.M.; Damborsky, J. Phylogenetic analysis of haloalkane dehalogenases (2007), Proteins, 67, 305-316.
[Raina 2008] Raina, V.; Rentsch, D.; Geiger, T.; Sharma, P.; Buser, H.R.; Holliger, C.; Lal, R.; Kohler, H.P. New metabolites in the degradation of alpha- and gamma-hexachlorocyclohexane (HCH): pentachlorocyclohexenes are hydroxylated to cyclohexenols and cyclohexenediols by the haloalkane dehalogenase LinB from Sphingobium indicum B90A (2008), J. Agric. Food Chem., 56, 6594-6603.
[Jesenska 2009] Jesenska, A.; Sykora, J.; Olzynska, A.; Brezovsky, J.; Zdrahal, Z.; Damborsky, J.; Hof, M. Nanosecond time-dependent Stokes shift at the tunnel mouth of haloalkane dehalogenases (2009), J. Am. Chem. Soc., 131, 494-501.
[Koudelakova 2011] Koudelakova, T.; Chovancova, E.; Brezovsky, J.; Monincova, M.; Fortova, A.; Jarkovsky, J.; Damborsky, J. Substrate specificity of haloalkane dehalogenases (2011), Biochem. J., 435, 345-354.
[Bala 2012] Bala, K.; Geueke, B.; Miska, M.E.; Rentsch, D.; Poiger, T.; Dadhwal, M.; Lal, R.; Holliger, C.; Kohler, H.P. Enzymatic conversion of epsilon-hexachlorocyclohexane and a heptachlorocyclohexane isomer, two neglected components of technical hexachlorocyclohexane (2012), Environ. Sci. Technol., 46, 4051-4058.
[Chaloupkova 2011] Chaloupkova, R.; Prokop, Z.; Sato, Y.; Nagata, Y.; Damborsky, J. Stereoselectivity and conformational stability of haloalkane dehalogenase DbjA from Bradyrhizobium japonicum USDA110: the effect of pH and temperature (2011), FEBS J., 278, 2728-2738.
[Biedermannova 2012] Biedermannova, L.; Prokop, Z.; Gora, A.; Chovancova, E.; Kovacs, M.; Damborsky, J.; Wade, R.C. A single mutation in a tunnel to the active site changes the mechanism and kinetics of product release in haloalkane dehalogenase LinB (2012), J. Biol. Chem., 287, 29062-29074.
[Westerbeek 2012] Westerbeek, A.; van Leeuwen, J.; Szymanski, W.; Feringa, B.; Janssen, D. Haloalkane dehalogenase catalysed desymmetrisation and tandem kinetic resolution for the preparation of chiral haloalcohols (2012), Tetrahedron, 68, 7645-7650.
[Nagata 2015] Nagata, Y.; Ohtsubo, Y.; Tsuda, M. Properties and biotechnological applications of natural and engineered haloalkane dehalogenases (2015), Appl. Microbiol. Biotechnol., 99, 9865-9881.
[Koudelakova 2013] Koudelakova, T.; Bidmanova, S.; Dvorak, P.; Pavelka, A.; Chaloupkova, R.; Prokop, Z.; Damborsky, J. Haloalkane dehalogenases: biotechnological applications (2013), Biotechnol. J., 8, 32-45.
[Okai 2013] Okai, M.; Ohtsuka, J.; Imai, L.F.; Mase, T.; Moriuchi, R.; Tsuda, M.; Nagata, K.; Nagata, Y.; Tanokura, M. Crystal structure and site-directed mutagenesis analyses of haloalkane dehalogenase LinB from Sphingobium sp. strain MI1205 (2013), J. Bacteriol., 195, 2642-2651.
[Fung 2015a] Fung, H.; Gadd, M.; Drury, T.; Cheung, S.; Guss, J.; Coleman, N.; Matthews, J. Biochemical and biophysical characterisation of haloalkane dehalogenases DmrA and DmrB in Mycobacterium strain JS60 and their role in growth on haloalkanes (2015), Mol. Microbiol., 97, 439-453.
[Gross 2016] Gross, J.; Prokop, Z.; Janssen, D.; Faber, K.; Hall, M. Regio- and enantioselective sequential dehalogenation of rac-1,3-dibromobutane by haloalkane dehalogenase LinB (2016), ChemBioChem, 17, 1437-1441 .
[Fung 2015b] Fung, H.; Gadd, M.; Drury, T.; Cheung, S.; Guss, J.; Coleman, N.; Matthews, J. Biochemical and biophysical characterisation of haloalkane dehalogenases DmrA and DmrB in Mycobacterium strain JS60 and their role in growth on haloalkanes (2015), Mol. Microbiol., 97, 439-453 .